N(6)-(3-O-phospho-D-ribulosyl)-L-lysyl-[protein] (cpd42242) in ModelSEED biochemistry

Formed in:
- ATP + N(6)-D-ribulosyl-L-lysyl-[protein] <=> ADP + H+ + N(6)-(3-O-phospho-D-ribulosyl)-L-lysyl-[protein] (rxn52621)
Consumed in:
- H2O + N(6)-(3-O-phospho-D-ribulosyl)-L-lysyl-[protein] <=> Phosphate + (S)-4,5-dihydroxy-2-oxopentanal + L-lysyl-[protein] (rxn49192)